A lipid-related gene of Homo sapiens (LIPID MAPS Proteome Database).

Biophysicochemical Properties: pH dependence: Optimum pH is 7.5.;
Catalytic Activity: Sphingomyelin + H(2)O = N-acylsphingosine + phosphocholine.
Cofactor: Name=Mg(2+); Xref=ChEBI:CHEBI:18420; Evidence={ECO:0000269 PubMed:10823942, ECO:0000269 PubMed:15051724};
Enzyme Regulation: Activated by unsaturated fatty acids and phosphatidylserine. {ECO:0000269 PubMed:10823942}.
Function: Catalyzes the hydrolysis of sphingomyelin to form ceramide and phosphocholine. Ceramide mediates numerous cellular functions, such as apoptosis and growth arrest, and is capable of regulating these 2 cellular events independently. Also hydrolyzes sphingosylphosphocholine. Regulates the cell cycle by acting as a growth suppressor in confluent cells. Probably acts as a regulator of postnatal development and participates in bone and dentin mineralization. {ECO:0000269 PubMed:10823942, ECO:0000269 PubMed:14741383, ECO:0000269 PubMed:15051724}.
Pathway: Lipid metabolism; sphingolipid metabolism.
Ptm: Palmitoylated, palmitoylation-deficient proteins are targeted for lysosomal degradation. {ECO:0000250}.
Similarity: Belongs to the neutral sphingomyelinase family. {ECO:0000305}.
Subcellular Location: Golgi apparatus membrane; Lipid-anchor. Cell membrane; Lipid-anchor. Note=May localize to detergent-resistant subdomains of Golgi membranes of hypothalamic neurosecretory neurons. According to PubMed:15051724, it localizes to plasma membrane in confluent contact-inhibited cells.
Tissue Specificity: Predominantly expressed in brain. {ECO:0000269 PubMed:10823942}.
KEGG pathways: Metabolic pathways; Sphingolipid metabolism
BioCyc pathways: sphingomyelin metabolism
Reactome pathways: Glycosphingolipid metabolism; Metabolism; Metabolism of lipids and lipoproteins; Sphingolipid metabolism
GO function: metal ion binding (IEA); sphingomyelin phosphodiesterase activity (IEA)
GO process: cell cycle (IEA); glycosphingolipid metabolic process (TAS); hematopoietic progenitor cell differentiation (IEA); peptide hormone secretion (IEA); small molecule metabolic process (TAS); sphingolipid metabolic process (TAS); sphingomyelin catabolic process (TAS)
GO component: Golgi cis cisterna (IEA); plasma membrane (TAS)
Domains: Endonuclease/exonuclease/phosphatase

Name of this entry: SMPD3, sphingomyelin phosphodiesterase 3, neutral membrane (neutral sphingomyelinase II) (Homo sapiens).